Organism: Burkholderia pseudomallei (strain 668)

Sub-pathway: L-tryptophan from chorismate
Step 2 of 5: Anthranilate phosphoribosyltransferase, gene trpD (BURPS668_3558), UniProt A3NDZ2, EC 2.4.2.18
  N-(5-phospho-beta-D-ribosyl)anthranilate + diphosphate = 5-phospho-alpha-D-ribose 1-diphosphate + anthranilate [RHEA:11768]
  Cofactors: Mg(2+)
  Function: Catalyzes the transfer of the phosphoribosyl group of 5-phosphorylribose-1-pyrophosphate (PRPP) to anthranilate to yield N-(5'-phosphoribosyl)-anthranilate (PRA).
  Evidence for the pathway: by sequence model
Step 4 of 5: Indole-3-glycerol phosphate synthase, gene trpC (BURPS668_3559), UniProt A3NDZ3, EC 4.1.1.48
  1-(2-carboxyphenylamino)-1-deoxy-D-ribulose 5-phosphate + H(+) = (1S,2R)-1-C-(indol-3-yl)glycerol 3-phosphate + CO2 + H2O [RHEA:23476]
  Evidence for the pathway: by sequence model
Step 5 of 5: Tryptophan synthase alpha chain, gene trpA (BURPS668_A2443), UniProt A3NM66, EC 4.2.1.20
  (1S,2R)-1-C-(indol-3-yl)glycerol 3-phosphate + L-serine = D-glyceraldehyde 3-phosphate + L-tryptophan + H2O [RHEA:10532]
  Evidence for the pathway: by sequence model

Pathway: L-tryptophan biosynthesis (amino-acid biosynthesis) in Burkholderia pseudomallei (strain 668).
